S-Adenosylmethionine
Danio rerio, Comparative Toxicogenomics Database, MeSH D012436

Effects on cell and tissue processes:
- [Cadmium affects metabolic process] which results in decreased abundance of S-Adenosylmethionine, in Intestines (PMID 39288879)
- [[Cadmium co-treated with [Polypropylenes results in increased abundance of Microplastics]] affects metabolic process] which results in decreased abundance of S-Adenosylmethionine, in Intestines (PMID 39288879)
- [CNR1 protein affects methionine metabolic process] which results in decreased abundance of S-Adenosylmethionine, in Liver (PMID 26884397)
- [CNR2 protein affects methionine metabolic process] which results in decreased abundance of S-Adenosylmethionine, in Liver (PMID 26884397)
- [Tetracycline affects S-adenosylmethionine metabolic process] which results in increased abundance of S-Adenosylmethionine, in Liver (PMID 32283355)
